SynGO synapse annotation of Psen2
GO-CAM causal activity model. Organism: Rattus norvegicus.
Rationale: Presenilin 2 is the catalytic subunit of gamma secretase a heteroligomeric enzyme made up of at leat 4 membrane subunits:Presenilin 1(or Presenilin 2) associated with nicastrin, Pen-2 and Aph-1. The paper uses density centrifugation (Fig 1) and subcellular fractionation (Fig 2 and Fig 4) to show the subunits distribute with each other evidencing a functional gamma secretase. This synaptic localised gamma secretase distribute to pre, post and synaptic vesicle membranes as evidenced by well characterized synaptic markers. This is consistent with localization but no selective enrichment in the synaptic sub-compartment. 27/10/2017 Pim - The data on Golgi and Rab5-positive endosome localization is not included since no synaptic context is shown for these compartments in this figure. - Although the biochemical fractionation does not go beyond 'synaptic membrane', the authors claim in Fig.6 that "The neurons showed extensive co-localization of γ-secretase and the pre-synaptic marker synapsin (Figure 6D), whereas the co-localization with the post-synaptic marker PSD-95 was rare (Figure 6E)." Together with the expert-disputed localization to SVs we chose the more specific term 'presynaptic plasma membrane'. - Based on the known transmembrane topology of the protein, the "integral component of ... membrane" term was chosen.. Experimental description: Materials and methods: Male Sprague Dawley rats were sacrificed....
Gene products: Psen2

Annotated activities:
1. activity of Psen2 [PMID 20126630]
   occurs in: presynaptic membrane (part of brain) [PMID 20126630]